Text mining of the figure suggests these Homo sapiens genes: TSG101, CD63, CD9, AGO2

Caption: Generation and release of exosomes in response to bacterial infection. (A) Bacterial infections in various cell types can induce the release of exosomes. (B) Various bacterial-infected cell types, including cancer cells, epithelial cells, fibroblasts, and immune cells, can induce the release of exosomes. (C) Microvesicles arise from the outward budding of the plasma membrane, while apoptotic vesicles are lipid bilayer structures generated during programmed cell death. The process of exosome formation begins with the invagination of the plasma membrane to create early endosomes, which then mature into late endosomes. These endosomes produce intraluminal vesicles (ILVs) and utilize biogenesis proteins (e.g., ESCRTs, ALIX, syntaxin, and Rabs) to form multivesicular bodies (MVBs). MVBs can either merge with lysosomes for degradation or fuse with the cell membrane to release their enclosed vesicles into the extracellular space, resulting in exosome release. Exosomal cargo can include various molecules such as DNA, mRNA, small RNAs (miRNA, lncRNA, circRNA), proteins (e.g., heat shock proteins (HSP), ALIX/TSG101), metabolites, and bacterial components. Exosomes are composed of major histocompatibility complexes (MHC), specific cell receptors, lipid rafts, integrin adhesion molecules, Rabs, Ago proteins, tetraspanin proteins, and ESCRT proteins (e.g., ALIX/TSG101). These surface molecules may facilitate the uptake of exosomes by recipient cells. (D) Exosomes can exert their effects through various mechanisms, including endocytosis (a), direct fusion with the recipient cell membrane (b), ligand- and receptor-mediated signaling pathways (c), and antigen presentation (d), which release active molecules such as non-coding RNAs and proteins into target cells
Paper: Helicobacter pylori outer membrane vesicles and infected cell exosomes: new players in host immune modulation and pathogenesis. Xiuping Wang, et al. Front Immunol. 2024;15(NA). PMC11670821, F1
Pathway figure: Generation and release of exosomes in response to bacterial infection
